Reaction catalysed:
- D-ribulose 5-phosphate + L-tyrosine = (2S)-3-(4-hydroxyphenyl)-2-isocyanopropanoate + hydroxyacetone + formaldehyde + phosphate + H2O + H(+)
Rhea reactions: D-ribulose 5-phosphate + L-tyrosine = (2S)-3-(4-hydroxyphenyl)-2-isocyanopropanoate + hydroxyacetone + formaldehyde + phosphate + H2O + H(+) (RHEA:45732)

Swiss-Prot proteins (2 in 2 organisms):
- Pseudomonas aeruginosa (strain ATCC 15692 / DSM 22644 / CIP 104116 / JCM 14847 / LMG 12228 / 1C / PRS 101 / PAO1): pvcA (Q9I1L5)
- Xenorhabdus nematophila (strain ATCC 19061 / DSM 3370 / CCUG 14189 / LMG 1036 / NCIMB 9965 / AN6): pvcA (D3V9Q4)

This is EC 4.1.99.24, L-tyrosine isonitrile synthase.
Class: Lyases (EC 4.-.-.-) > Carbon-carbon lyases (EC 4.1.-.-) > Other carbon-carbon lyases (EC 4.1.99.-)
Comments:
- The enzymes from the bacteria Pseudomonas aeruginosa and Xenorhabdus nematophila are involved in the biosynthesis of paerucumarin and rhabduscin, respectively.
- According to the proposed mechanism, the enzyme forms an imine intermediate composed of linked L-tyrosine and D-ribulose 5-phosphate, followed by loss of the phosphate group and formation of a beta-keto imine and keto-enol tautomerization.
- This is followed by a C-C bond cleavage, the release of acetol, and a retro aldol type reaction that releases formaldehyde and forms the final product. cf. EC 4.1.99.25.
